CERK1-LYK5, innate immune response complex
Organism: Arabidopsis thaliana
Complex Portal accession: CPX-26776
Also called: LysM RLK1 complex; LYK1-LYK5 complex; LYK5-RLK1 complex; Chitin-binding receptor complex
Assembly: Heterotrimer

A primary sensor and signal-activating module which initiates innate immunity in response to chitin (CHEBI:17029): LYK5 binds chitin oligosaccharides with high affinity and recruits the receptor-like kinases (RLK) CERK1 to form a ligand-induced complex, enabling CERK1 autophosphorylation and activation of its intracellular kinase domain; activated CERK1 then initiates downstream defense signalling, including MAP kinase cascades, Ca2+ influx, reactive oxygen species production, and transcriptional activation of defense-associated genes. The complex subsequently specifically associates with PBL27 (Q1PDV6) to mediate chitin-triggered immune signalling. Acts as an upstream regulator of antifungal defense responses and contributes to restriction of fungal growth and disease resistance.

Properties: LYK5 binds chitin, chitosan and chito-oligosaccharide elicitors through its lysine motif (LysM)-containing ectodomain and recruits LysM-RLK CERK1 to form active receptor complexes. LYK5's interaction with CERK1 upon chitin activation plays an essential role in the chitin-triggered dimerization and autophosphorylation of CERK1, essential for activation of plant defense responses. Shorter chitin oligomers are thought to act as competitive inhibitors and prevent dimerization.

Gene Ontology: pattern recognition receptor complex (GO:0140389); chitin binding (GO:0008061); cellular response to chitin (GO:0071323); plasma membrane (GO:0005886); pattern recognition receptor activity (GO:0038187); cellular response to molecule of fungal origin (GO:0071226); plant-type hypersensitive response (GO:0009626); nucleotide-binding leucine-rich repeat receptor complex (GO:7770053)

Components:
- CERK1 (Chitin elicitor receptor kinase 1, UniProt A8R7E6), 2 copies
- LYK5 (Protein LYK5, UniProt O22808), 1 copy

EC: 2.7.11.1
Rhea reactions: RHEA:17989, RHEA:46608
Evidence: biological system reconstruction evidence based on inference from background scientific knowledge used in manual assertion (ECO:0005547)
References: PMID 28302675, PMID 22654057, PMID 25340959, PMID 32047048